hsa-miR-27b-3p
Homo sapiens, miRTarBase

Content: experimentally tested microRNA to target interactions; genes are those of the organism named

Repressed targets with strong evidence (57):
- ABCA1 (ATP binding cassette subfamily A member 1): Luciferase reporter assay, qRT-PCR, Western blot (site UCAGAAAACUUAUUAACAACUGUGAAUA, AAAAUCAAAAGGCACUGUGAACU); Luciferase reporter assay, qRT-PCR, Western blot (site ACTGTGAA); PMID 24608080, 26520906
- ADORA2B (adenosine A2b receptor): qRT-PCR, Luciferase reporter assay (site ACTGAAACTATTTTACTGTGSSSCSGT); PMID 20388705
- ATG10 (autophagy related 10): Luciferase reporter assay, Western blotting, Microarray, Immunofluorescence, qRT-PCR; PMID 32104496
- CCNA2 (cyclin A2): Luciferase reporter assay; PMID 24974217
- CCNG1 (cyclin G1): Immunohistochemistry, In situ hybridization, Luciferase reporter assay, qRT-PCR, Western blot (site 5'AGCCUGAGAAGGUAAACUGUGAA3', 5'UAGAUUUGAAUUCAUCUGUGAAC3'); PMID 26623719
- CCNT1 (cyclin T1): Flow, Luciferase reporter assay, Microarray, qRT-PCR, Western blot (site CATATGAACTTGGCATTGGAA, CATATGAACTTGGCATCAATA); PMID 22205749
- CD44 (CD44 molecule (IN blood group)): Luciferase reporter assay, Western blotting, qRT-PCR; PMID 33291443
- CDH11 (cadherin 11): Luciferase reporter assay, qRT-PCR, Western blot (site ACUGUGA, AGUCUCA); PMID 26706910
- CDH5 (cadherin 5): Luciferase reporter assay; PMID 28396577
- CREB1 (cAMP responsive element binding protein 1): Immunohistochemistry, Luciferase reporter assay, qRT-PCR, Western blot (site GUGCUUUUGCAUUAAACUGUGAA); Luciferase reporter assay, qRT-PCR, Western blot (site GUGCUUUUGCAUUAAACUGUGAA, GUCGUUUUGCAUUAACCUAUGCA); Immunohistochemistry, Luciferase reporter assay, qRT-PCR, Western blot, rna-seq; PMID 25825983, 27809310, 31722236
- CRISP2 (cysteine rich secretory protein 2): qRT-PCR, Luciferase reporter assay, Western blot (site UAGGAUUUAGGUCACUAGGAC); PMID 25505194
- CX3CL1 (C-X3-C motif chemokine ligand 1): ELISA, In situ hybridization, Luciferase reporter assay, qRT-PCR, Western blot; PMID 26631623
- CYP1B1 (cytochrome P450 family 1 subfamily B member 1): Immunohistochemistry, Luciferase reporter assay, qRT-PCR, Western blot, Reporter assay;Other (site CAGAACTTAGCCTTTACCTGTGAA); qRT-PCR, Western blot (site CCAGAACUUAGCCUUUACCUGUGAA); PMID 16982751, 24614526
- CYP3A4 (cytochrome P450 family 3 subfamily A member 4): Immunoblot, Luciferase reporter assay (site GGUGAAAGUUAAUCCACUGUGAC); PMID 19581388
- DPYD (dihydropyrimidine dehydrogenase): Luciferase reporter assay; PMID 24401318
- EDNRA (endothelin receptor type A): Immunofluorescence, In situ hybridization, Luciferase reporter assay, Northern blot, qRT-PCR, Western blot (site AAAAAUCACAAGGCAACUGUGAG); PMID 20827281
- EGFR (epidermal growth factor receptor): qRT-PCR, Luciferase reporter assay, Western blot; PMID 25405368
- EYA4 (EYA transcriptional coactivator and phosphatase 4): Immunofluorescence, In situ hybridization, Luciferase reporter assay, Northern blot, qRT-PCR, Western blot (site UGAUGAAAAUAAUUUACUGUGAC); PMID 20827281
- FOXJ3 (forkhead box J3): Luciferase reporter assay (site CTGTGAA, ACTGACC); PMID 26849429
- FOXO1 (forkhead box O1): qRT-PCR, Western blot (site auacucuuuuguaauacugugau); Immunohistochemistry, In situ hybridization, Microarray, qRT-PCR, Western blot, luciferasereporterassay (site UACUCUUUUUGUAAUACUGUGAU); PMID 26452502, 31526292
- FZD7 (frizzled class receptor 7): Luciferase reporter assay, qRT-PCR, Western blot (site 5'guggaaaggcauaACUGUGAc3', 5'guggaaaggcauaACUGCAGc3'); PMID 26780940
- HCP5 (HLA complex P5): Luciferase reporter assay, Western blotting, qRT-PCR; PMID 32357145
- HMGB3 (high mobility group box 3): Luciferase reporter assay, Western blot (site UAGCUCAGGGCGUGCACUGUGAG, UAGCUCAGGGCGUGGUGACACUG); PMID 27363334
- KHSRP (KH-type splicing regulatory protein): Western blot, luciferase assay; PMID 22615562
- LDLR (low density lipoprotein receptor): Luciferase reporter assay, qRT-PCR, Western blot (site ACTGTGA); PMID 26520906
- LINC01234 (long independently transcribed non-coding RNA 1234): Luciferase reporter assay, Western blotting, Immunoprecipitaion (IP), qRT-PCR; PMID 31959200
- MET (MET proto-oncogene, receptor tyrosine kinase): qRT-PCR, Luciferase reporter assay, Western blot; PMID 25405368
- MFF (mitochondrial fission factor): Western blot (site CUGUGA); PMID 25431021
- MMP13 (matrix metallopeptidase 13): ELISA, Luciferase reporter assay, qRT-PCR, Western blot (site GGAGAAAGCUUGGUUCUGUGAAC); PMID 20131257
- NF1 (neurofibromin 1): HITS-CLIP, luciferasereporterassay, qrt-pcr; PMID 33570696
- NOTCH1 (notch receptor 1): Reporter assay; PMID 17150773
- NR2F2 (nuclear receptor subfamily 2 group F member 2): Luciferase reporter assay, qRT-PCR, Western blot (site AAGAAUUUAAUGGACUGUGAA, AAGAAUUUAAUGGACUTUTCA); PMID 27844448
- NR5A2 (nuclear receptor subfamily 5 group A member 2): Luciferase reporter assay, qRT-PCR, Western blot (site GUAUUUGUAUUGCAAACUGUGAA, GUAUUUGUACCGCAACCUAUGCA); PMID 27809310
- OSBPL6 (oxysterol binding protein like 6): Immunoprecipitaion, Luciferase reporter assay, qRT-PCR (site UGUGUGCUCAUAGGUUUAUGUGAA, UGUGUGCUCAUAGGUUUA); PMID 26941018
- PAX3 (paired box 3): Luciferase reporter assay, Reporter assay;Western blot;Other (site UGUAGCUGAUCUUGCCCCUAACUGUGAAUUGU); PMID 19666532
- PAX7 (paired box 7): Western blot;Other; PMID 19666532
- PHB1 (prohibitin 1): Luciferase reporter assay (site CACCCCAGAAAUCACUGUGAA, CACCCCAGAAAUCAA); PMID 24133204
- PINK1 (PTEN induced kinase 1): Immunofluorescence, Immunoprecipitaion, Luciferase reporter assay, qRT-PCR, Western blot; PMID 27456084
- PLK2 (polo like kinase 2): Luciferase reporter assay (site ggacuccucuuuuccacugugag, ccagaggacuuuggaacugugaa); PMID 26910911
- PPARG (peroxisome proliferator activated receptor gamma): Luciferase reporter assay, qRT-PCR (site ACCTAAGAAATTTACTGTGAA); Luciferase reporter assay, qRT-PCR, Western blot (site ACCUAAGAAAUUUACUGUGAA); qRT-PCR, Western blot; Luciferase reporter assay, qRT-PCR, Western blot, Other; PMID 19800867, 22120719, 26397063, 20164187
- PSAP (prosaposin): Luciferase reporter assay, Microarray, qRT-PCR, Western blot; PMID 24966325
- RET (ret proto-oncogene): Flow, Luciferase reporter assay; PMID 23022987
- ROR1 (ROR family WNT receptor 1): Immunohistochemistry, Luciferase reporter assay, qRT-PCR, Western blot (site 5'CGCAACAAGUACCUUCUGUGAAG3', 5'CGCAACAAGUACCUUCGACUCAG3'); PMID 26576539
- RUNX1 (RUNX family transcription factor 1): Luciferase reporter assay (site UUCCCAGAGGGAAACUGUGAA, UUCCCAGAGGGAAAAUCUCAA); PMID 26870610
- SEMA6A (semaphorin 6A): ELISA, Luciferase reporter assay, qRT-PCR (site GUUUACUAUGCGCAAAUACUGUGAAAUGCCCGCCAGU); Luciferase reporter assay; PMID 22184411, 24177325
- SHC1 (SHC adaptor protein 1): Luciferase reporter assay; PMID 24177325
- SMAD2 (SMAD family member 2): Luciferase reporter assay, Western blot (site CUU-----ACUGUGA); PMID 28095798
- ST14 (ST14 transmembrane serine protease matriptase): Luciferase reporter assay, Microarray, Northern blot, qRT-PCR, Western blot (site CCCCCAGAACAUACACUGUGAA, CCCCCAGAACAUACGGAGCUGU); Luciferase reporter assay, Microarray, Northern blot, qRT-PCR, Western blot, Other; PMID 19546220, 20026422
- TGFBR1 (transforming growth factor beta receptor 1): Luciferase reporter assay, Western blot (site CUU-----ACUGUGA); PMID 28095798
- THBS1 (thrombospondin 1): Luciferase reporter assay; PMID 24177325
- THBS2 (thrombospondin 2): Luciferase reporter assay; PMID 24177325
- TRAPPC2B (trafficking protein particle complex subunit 2B): Luciferase reporter assay, Other; PMID 18835392
- UCA1 (urothelial cancer associated 1): Flow, qRT-PCR, Western blot; PMID 27694794
- VAV3 (vav guanine nucleotide exchange factor 3): Luciferase reporter assay, Western blotting, Immunoprecipitaion (IP), qRT-PCR (site UCAGAAUUAUGUAAACUGUGAU); PMID 31959200
- VDR (vitamin D receptor): Immunoblot, Luciferase reporter assay (site UUUAUGGGGGGAGAACUUACAUUGUGAA); qRT-PCR, Western blot; PMID 19581388, 22213330
- VEGFC (vascular endothelial growth factor C): ELISA, Immunofluorescence, Microarray, Luciferase reporter assay, QRTPCR, Western blot; ELISA, Immunohistochemistry, Luciferase reporter assay, qRT-PCR, Western blot (site 5auugguaaaACUCACUGUGAu3'); ELISA, Immunofluorescence, Microarray, Luciferase reporter assay, QRTPCR, Western blot, Immunohistochemistry, qRT-PCR, rna-seq; PMID 23593282, 26460960, 31722236
- WEE1 (WEE1 G2 checkpoint kinase): GFP reporter assay, Luciferase reporter assay, qRT-PCR; PMID 21358821

Tested and not found to be a functional target (1):
- HIP1R (huntingtin interacting protein 1 related): Luciferase reporter assay; PMID 26898757

Weak evidence from CLASH, PMID 23622248 (72):
- ANKRD2 (ankyrin repeat domain 2)
- ANKRD52 (ankyrin repeat domain 52)
- ATN1 (atrophin 1)
- ATP7B (ATPase copper transporting beta)
- BAZ2A (bromodomain adjacent to zinc finger domain 2A)
- BRAT1 (BRCA1 associated ATM activator 1)
- C1orf74 (chromosome 1 open reading frame 74)
- CALM3 (calmodulin 3)
- CCND3 (cyclin D3)
- CEP192 (centrosomal protein 192)
- CRACD (capping protein inhibiting regulator of actin dynamics)
- CTSB (cathepsin B)
- CUL1 (cullin 1)
- CUL4B (cullin 4B)
- DDX17 (DEAD-box helicase 17)
- DIAPH1 (diaphanous related formin 1)
- DPF1 (double PHD fingers 1)
- DUSP5 (dual specificity phosphatase 5)
- EHMT2 (euchromatic histone lysine methyltransferase 2)
- EML1 (EMAP like 1)
- FAABTP (fatty acid amide binding transmembrane protein)
- FASN (fatty acid synthase)
- GALNT11 (polypeptide N-acetylgalactosaminyltransferase 11)
- GNB4 (G protein subunit beta 4)
- H1-2 (H1.2 linker histone, cluster member)
- H3C15 (H3 clustered histone 15)
- HNRNPA2B1 (heterogeneous nuclear ribonucleoprotein A2/B1)
- HNRNPF (heterogeneous nuclear ribonucleoprotein F)
- HNRNPU (heterogeneous nuclear ribonucleoprotein U)
- INPPL1 (inositol polyphosphate phosphatase like 1)
- KHDRBS1 (KH RNA binding domain containing, signal transduction associated 1)
- KIF1B (kinesin family member 1B)
- LAPTM4B (lysosomal protein transmembrane 4 beta)
- LCOR (ligand dependent nuclear receptor corepressor)
- LMF2 (lipase maturation factor 2)
- LRIG3 (leucine rich repeats and immunoglobulin like domains 3)
- MAPK9 (mitogen-activated protein kinase 9)
- MDH2 (malate dehydrogenase 2)
- MTMR3 (myotubularin related protein 3)
- NDUFS6 (NADH:ubiquinone oxidoreductase subunit S6)
- NOTCH2 (notch receptor 2)
- NPEPPS (aminopeptidase puromycin sensitive)
- PAXBP1 (PAX3 and PAX7 binding protein 1)
- POGZ (pogo transposable element derived with ZNF domain)
- PRPF8 (pre-mRNA processing factor 8)
- PRR3 (proline rich 3)
- PTGR3 (prostaglandin reductase 3)
- RAB3B (RAB3B, member RAS oncogene family)
- RAPGEF1 (Rap guanine nucleotide exchange factor 1)
- RGMB (repulsive guidance molecule BMP co-receptor b)
- RPL19 (ribosomal protein L19)
- RPS15A (ribosomal protein S15a)
- RPS24 (ribosomal protein S24)
- RPTOR (regulatory associated protein of MTOR complex 1)
- SEC16A (SEC16 homolog A, endoplasmic reticulum export factor)
- SLC25A5 (solute carrier family 25 member 5)
- SLC43A1 (solute carrier family 43 member 1)
- SLC5A6 (solute carrier family 5 member 6)
- SNX19 (sorting nexin 19)
- SPAG9 (sperm associated antigen 9)
- SRCAP (Snf2 related CREBBP activator protein)
- SUPV3L1 (Suv3 like RNA helicase)
- TBC1D9 (TBC1 domain family member 9)
- THOC3 (THO complex subunit 3)
- TMTC1 (transmembrane O-mannosyltransferase targeting cadherins 1)
- TSR1 (TSR1 ribosome maturation factor)
- UBA1 (ubiquitin like modifier activating enzyme 1)
- UBXN1 (UBX domain protein 1)
- UTP14A (UTP14A small subunit processome component)
- ZC3H11A (zinc finger CCCH-type containing 11A)
- ZMYND11 (zinc finger MYND-type containing 11)
- ZNF45 (zinc finger protein 45)

Weak evidence from HITS-CLIP, PMID 19536157 (7):
BAG2, CFDP1, FBXO46, NUDT21, PNKD, RGS6, TP53INP2

Weak evidence from HITS-CLIP, PMID 22473208 (79):
ABHD17C, ABL2, ADAR, AFF4, AGPAT3, APEX1, ATP5MC3, BMPR2, C2CD2L, CAB39, CARM1, CCNK, CCNL2, CCNT2, CELF2, CPEB4, DCUN1D4, DERL1, DYNC2LI1, E2F7, ELMO1, FARSA, FCHSD2, FEM1B, GCSAM,
GLCCI1, GPAM, GYS1, HMGXB4, IER3, KMT2A, KMT2C, LBR, LMNB2, LPCAT1, LRRC61, MED13, MED14, MIER3, NFE2L2, NSD1, NUP133, OGA, PAK2, PDK1, PGM2L1, PHC2, PHLPP2, PLXND1, PMAIP1,
PNRC2, PREX1, RESF1, RNF139, RNF38, RYBP, SEC24A, SERTAD3, SGMS1, SNX25, SUCO, SZRD1, TMBIM6, TMED5, TMSB10, TNPO1, TPT1, TRIM23, TSPYL1, TTC3, UBE2G1, UBR5, WASL, WDFY1, WNK1,
ZFP36L2, ZFX, ZNF627, ZNF800

Weak evidence from HITS-CLIP, PMID 23313552 (4):
- SLC25A44 (solute carrier family 25 member 44)
- SOS1 (SOS Ras/Rac guanine nucleotide exchange factor 1)
- SP1 (Sp1 transcription factor)
- TOPBP1 (DNA topoisomerase II binding protein 1)

Weak evidence from HITS-CLIP, PMID 23706177 (1):
OLR1

Weak evidence from HITS-CLIP, PMID 23824327 (17):
HRK, TIMM10, UBXN11, WNT9B, RBBP5, SPIB, SLC6A17, ADAMTS5, SMAD4, MPRIP, SLC26A2, KCTD12, HINT1, MYO1F, ZNF106, SLC25A25, ZNF175

Weak evidence from HITS-CLIP, PMID 27418678 (1):
- SEMA6D (semaphorin 6D)

Weak evidence from Microarray, qRT-PCR, PMID 22815788 (8):
BNIP3 CAB39L CCNYL1 CNN3 CPPED1 ENDOU LPIN1 RMND5A

Weak evidence from Next Generation Sequencing (NGS), qRT-PCR, PMID 27570566 (1):
SOCS6

Weak evidence from PAR-CLIP, PMID 20371350 (13):
EIF2S2, H3-5, USP25, PKNOX1, RO60, SETD1B, MAP1B, PAIP2, ID4, SLC7A2, ZBTB18, TMEM254, ALDOA

Weak evidence from PAR-CLIP, PMID 21572407 (8):
- LIFR (LIF receptor subunit alpha)
- EIF5A2 (eukaryotic translation initiation factor 5A2)
- NR1D2 (nuclear receptor subfamily 1 group D member 2)
- EN2 (engrailed homeobox 2)
- HOXD11 (homeobox D11)
- PPIC (peptidylprolyl isomerase C)
- RGPD4 (RANBP2 like and GRIP domain containing 4)
- HOXB3 (homeobox B3)

Weak evidence from PAR-CLIP, PMID 22012620 (13):
PROX2, BMAL1, TOMM40L, TLNRD1, GPATCH11, TIGD2, CD2AP, KRTAP13-2, YIPF4, ZFHX3, DDI2, RNF152, METTL8

Weak evidence from PAR-CLIP, PMID 22100165 (3):
CDH6, MED30, TMEM167A

Weak evidence from PAR-CLIP, PMID 22291592 (1):
- ZBTB20 (zinc finger and BTB domain containing 20)

Weak evidence from PAR-CLIP, PMID 23446348 (8):
EIF5, FZD9, GTF2IRD2, H2AC18, H2AC19, HOXA10, TXNIP, ZFP36

Weak evidence from PAR-CLIP, PMID 23592263 (96):
AKIRIN1, ALG9, ANKRD40, AP1G1, AP3D1, APPBP2, ARL6IP1, BDNF-AS, BUB3, CELF1, CEP162, CILK1, COASY, CSRP2, CTNND1, DAZAP2, DCAF7, DYNLL2, DYRK3, EFHD2, ELL2, ERC1, FAM217B, FHL2, FNDC3A,
FOXN2, GNPNAT1, GSE1, HAT1, HLA-DRA, HMGN1, ITCH, ITSN2, JMY, KLHDC3, LFNG, LIN54, LONRF1, LYSMD3, MANEA, MIGA2, MKNK2, MRPS14, MRPS27, NAA50, NCBP2, NDUFC2-KCTD14, NECAP1, NLK, NLN,
NOLC1, NRAS, NUFIP2, NUS1, OSBPL10, OTUD4, PDHX, PDIA5, PEG10, PIGO, PITHD1, PLA2G2D, PPIF, PSPC1, RAB14, RAP1B, RIMOC1, RREB1, SERP1, SFXN1, SFXN4, SGPL1, SNRNP27, SPATA13, SRSF1,
TAOK1, TARDBP, TCIM, TGFBR3, TGOLN2, TIMCC, TMEM68, TMEM91, TMTC3, TOR2A, TRUB2, TSEN54, TXNDC5, UGCG, USP46, WDCP, ZFP1, ZFP36L1, ZNF148, ZNF384, ZNF618

Weak evidence from PAR-CLIP, PMID 24398324 (19):
C6orf120 ADD1 NEURL1B BTG2 ACER2 ZNF460 GNG12 H3-3B SLC46A3 UBE2D1 LRATD2 ARL5B PLAGL2 PISD CHEK2 NRBP1 AP3B2 TP53INP1 BEX3

Weak evidence from PAR-CLIP, PMID 26701625 (13):
- WDTC1 (WD and tetratricopeptide repeats 1)
- CAPN15 (calpain 15)
- ATPAF1 (ATP synthase mitochondrial F1 complex assembly factor 1)
- SLC16A1 (solute carrier family 16 member 1)
- SNCG (synuclein gamma)
- ZBTB37 (zinc finger and BTB domain containing 37)
- ADGRL1 (adhesion G protein-coupled receptor L1)
- RETREG2 (reticulophagy regulator family member 2)
- FRYL (FRY like transcription coactivator)
- COPZ1 (coat protein complex I subunit zeta 1)
- MMS22L (MMS22 like, DNA repair protein)
- HOXC11 (homeobox C11)
- VPS26B (VPS26 retromer complex component B)

Weak evidence from PAR-CLIP, PMID 27292025 (4):
GIPC1, RABGAP1, NUP93, MACC1
